Affected pathways in group 4 medulloblastoma
Decoding Somatic Driver Gene Mutations and Affected Signaling Pathways in Human Medulloblastoma Subgroups. Charles J. Robbins, et al. J Cancer. 2018;9(24):4596-4610. PMC6299398, F5

Affected pathways in group 4 medulloblastoma. The SHH pathway is inactivated and Wnt pathway is activated for group 4. Gain-of-function mutations in MUC16 can result in activation of the Wnt pathway by enhancing the transcriptional activity of CTNNB1. PCDH9 gain-of-function mutations can activate GSK3β and suppress Akt, however, the effect was unable to suppress the Wnt/β-catenin signaling. In the SHH pathway, gain-of-function in PTCHD4 leads to greater inhibition of SMO that can result in repressed transcription of SHH response genes.

Possible Homo sapiens genes, matched automatically to the figure's text: SHH, PTCHD4, MUC16, PCDH9, SMO, SUFU, GSK3B, CTNNB1, GLI1, GLI3, GLI2
